Receptor: GRIK4
Organism: Homo sapiens
Protein name: Glutamate receptor ionotropic, kainate 4

Ligands in cell-cell communication lists:
- L-Glutamic acid: listed by MEBOCOST, MetaLinksDB; metabolite receptor; metabolite activation; score 834; PMID 30029590
- Glu (made or released through GLS+SLC17A6+SLC17A7+SLC17A8): listed by NeuronChatDB; Neurotransmitter
- L-Aspartic acid: listed by MetaLinksDB; metabolite activation; score 800